sigH regulon
Mycobacterium tuberculosis H37Rv, Abasy Atlas

Regulator gene: ECF RNA polymerase sigma factor SigH

Activated targets (15):
- pepN, aminopeptidase PepN: weak evidence
- trxB1, thioredoxin: weak evidence
- papA4, polyketide synthase associated protein PapA: weak evidence
- trxB, thioredoxin reductase: weak evidence
- Rv1875, hypothetical protein: weak evidence
- sigB, RNA polymerase sigma factor SigB: strong evidence
- sigE, ECF RNA polymerase sigma factor SigE: strong evidence
- sigD, ECF RNA polymerase sigma factor SigD: strong evidence
- sigH, ECF RNA polymerase sigma factor SigH: strong evidence
- sigJ, ECF RNA polymerase sigma factor SigJ: strong evidence
- sigL, ECF RNA polymerase sigma factor SigL: strong evidence
- Rv2466c, hypothetical protein: weak evidence
- moeZ, adenylyltransferase/sulfurtransferase: weak evidence
- Rv2707, transmembrane alanine/leucine-rich protein: weak evidence
- PPE56, PPE family protein PPE56: weak evidence

Repressed targets (1):
- rpsF, 30S ribosomal protein S6: weak evidence

Targets with no stated sign (9):
- Rv2705c, hypothetical protein: weak evidence
- Rv2204c, hypothetical protein: weak evidence
- Rv1116, hypothetical protein: weak evidence
- prfA, peptide chain release factor PrfA: weak evidence
- Rv2205c, hypothetical protein: weak evidence
- Rv2706c, hypothetical protein: weak evidence
- rpoB, DNA-directed RNA polymerase subunit beta: weak evidence
- rpmE, 50S ribosomal protein L31: weak evidence
- Rv3224, iron-regulated short-chain dehydrogenase/reductase: weak evidence
